Combination therapy with miR34a and doxorubicin synergistically inhibits Dox-resistant breast cancer progression via down-regulation of Snail through suppressing Notch/NFKB and RAS/RAF/MEK/ERK signaling pathway
PMC8463267

Automatic matches of the figure's words to Homo sapiens gene names (unchecked): CD44, MIR34A, CDH2, CDH1
